L-valine biosynthesis in Pectobacterium carotovorum subsp. carotovorum (strain PC1)

Class: Amino-acid biosynthesis

Sub-pathway: L-valine from pyruvate
Step 2 of 4: Ketol-acid reductoisomerase (NADP(+)), gene ilvC (PC1_4021), UniProt C6DHG3, EC 1.1.1.86
  (2R)-2,3-dihydroxy-3-methylbutanoate + NADP(+) = (2S)-2-acetolactate + NADPH + H(+) [RHEA:22068]
  (2R,3R)-2,3-dihydroxy-3-methylpentanoate + NADP(+) = (S)-2-ethyl-2-hydroxy-3-oxobutanoate + NADPH + H(+) [RHEA:13493]
  Cofactors: Mg(2+)
  Evidence for the pathway: by sequence model
Step 3 of 4: Dihydroxy-acid dehydratase, gene ilvD (PC1_4029), UniProt C6DHH1, EC 4.2.1.9
  (2R)-2,3-dihydroxy-3-methylbutanoate => 3-methyl-2-oxobutanoate + H2O [RHEA:24809]
  (2R,3R)-2,3-dihydroxy-3-methylpentanoate => (S)-3-methyl-2-oxopentanoate + H2O [RHEA:27694]
  Cofactors: [2Fe-2S] cluster, Mg(2+)
  Function: Functions in the biosynthesis of branched-chain amino acids. Catalyzes the dehydration of (2R,3R)-2,3-dihydroxy-3-methylpentanoate (2,3-dihydroxy-3-methylvalerate) into 2-oxo-3-methylpentanoate (2-oxo-3-methylvalerate) and of (2R)-2,3-dihydroxy-3-methylbutanoate (2,3-dihydroxyisovalerate) into 2-oxo-3-methylbutanoate (2-oxoisovalerate), the penultimate precursor to L-isoleucine and L-valine, respectively.
  Evidence for the pathway: by sequence model
